EC 1.1.99.2: L-2-hydroxyglutarate dehydrogenase (BRENDA)
Synonyms: 2-hydroxyglutarate dehydrogenase, alpha-hydroxyglutarate dehydrogenase, alpha-hydroxyglutarate dehydrogenase (NAD+ specific), alpha-hydroxyglutarate oxidoreductase, alpha-ketoglutarate reductase, dehydrogenase, 2-hydroxyglutarate, hydroxyglutaric dehydrogenase, L-2-HG dehydrogenase, L-2-HGDH, L-2-hydroxyglutarate dehydrogenase, L-2-hydroxyglutaric acid dehydrogenase, L-2HG dehydrogenase, L-2HGDH, L-alpha-hydroxyglutarate dehydrogenase, L-alpha-hydroxyglutarate:NAD+ 2-oxidoreductase, L2HGDH
BRENDA pathways: glutamate and glutamine metabolism
MetaCyc pathways: L-glutamate degradation V (via hydroxyglutarate); L-glutamate degradation XI (reductive Stickland reaction)
KEGG pathways: Butanoate metabolism; Propanoate metabolism

Suzuki, T.; Uozomi, T.; Beppu, T. Purification and characterization of a-hydroxyglutarate dehydrogenase from Alcaligenes sp. (1985), Agric. Biol. Chem., 49, 2939-2947.
Organisms: Alcaligenes sp.
Natural substrates and products: high levels of the enzyme is produced at the late stage of cultivation in the presence of citrate and with limited aeration
Substrates and products: (R)-2-hydroxyglutarate + NAD+ => 2-oxoglutarate + NADH (about 10% of the activity with (S)-2-hydroxyglutarate); (S)-2-hydroxyglutarate + NAD+ <=> 2-oxoglutarate + NADH + H+ (in the reverse reaction almost 100% production of the S-isomer of 2-hydroxyglutarate); 2-hydroxy-n-hexanoate + NAD+ -> 2-oxo-n-hexanoate + NADH + H+ (at 12.4% of the activity with 2-oxoglutarate); 2-hydroxy-n-pentanoate + NAD+ -> 2-oxo-n-pentanoate + NADH + H+ (at 10.7% of the activity with 2-oxoglutarate); 2-hydroxybutanoate + NAD+ -> 2-oxobutanoate + NADH (at 9.6% of the activity with 2-oxoglutarate); 2-hydroxymalonate + NAD+ -> oxomalonate + NADH + H+ (at 29.3% of the activity with 2-oxoglutarate)
Cofactors: NAD+; NADH
Inhibitors (-): (R)-2-hydroxyglutarate
Ki: 45 mM for (R)-2-hydroxyglutarate
KM: 0.12 mM for 2-oxoglutarate; 0.14 mM for NADH; 1.7 mM for (S)-2-hydroxyglutarate; 5.3 mM for NAD+; 15 mM for (R)-2-hydroxyglutarate
Source tissue: cell culture (high levels of the enzyme is produced at the late stage of cultivation in the presence of citrate and with limited aeration)
Subunits: monomer (1 * 42000, SDS-PAGE)
Molecular weight: 42000 Da (1 * 42000, SDS-PAGE); 48000 Da (gel filtration)
pH optimum: 7.2 (reaction with alpha-oxoglutarate and NADH); 11.5 (reaction with L-2-hydroxyglutarate and NAD+)
pH range: 5-8.5 (pH 5.0: about 45% of maximal activity, pH 8.5: 60% of maximal activity, reaction with alpha-oxoglutarate and NADH)
Crystal structure: concentrated by ultrafiltration and crystallized by vapor diffusion method

Jansen, G.A.; Wanders, R.J.A. L-2-Hydroxyglutarate dehydrogenase: identification of a novel enzyme activity in rat and human liver. Implications for L-2-hydroxyglutaric acidemia (1993), Biochim. Biophys. Acta, 1225, 53-56.
Organisms: Homo sapiens, Rattus norvegicus
Substrates and products: (S)-2-hydroxyglutarate + NAD+ -> 2-oxoglutarate + NADH + H+ [Homo sapiens, Rattus norvegicus]
Cofactors: NAD+ [Homo sapiens, Rattus norvegicus]
Localisation: cytosol [Rattus norvegicus]
Source tissue: liver [Homo sapiens, Rattus norvegicus]
pH optimum: 7.3-9.3 (active over a wide pH range, without a clear optimum) [Rattus norvegicus]
pH range: 7.3-9.3 (active over a wide pH range, without a clear optimum) [Rattus norvegicus]

Achouri, Y.; Noel, G.; Vertommen, D.; Rider, M.H.; Veiga-da-Cunha, M.; van Schaftingen, E. Identification of a dehydrogenase acting on D-2-hydroxyglutarate (2004), Biochem. J., 381, 35-42.
Organisms: Rattus norvegicus
Natural substrates and products: (S)-2-hydroxyglutarate + acceptor -> 2-oxoglutarate + reduced acceptor (enzyme deficiency might be the cause of L-2-hydroxyglutaric aciduria)
Substrates and products: (S)-2-hydroxyglutarate + acceptor -> 2-oxoglutarate + reduced acceptor
Source tissue: liver
Purification: enzyme separated from D-2-hydroxyglutarate dehydrogenase by chromatography on DEAE-sepharose

Rzem, R.; Veiga-da-Cunha, M.; Noel, G.; Goffette, S.; Nassogne, M.C.; Tabarki, B.; Scholler, C.; Marquardt, T.; Vikkula, M.; Van Schaftingen, E. A gene encoding a putative FAD-dependent L-2-hydroxyglutarate dehydrogenase is mutated in L-2-hydroxyglutaric aciduria (2004), Proc. Natl. Acad. Sci. USA, 101, 16849-16854.
Organisms: Homo sapiens, Rattus norvegicus
Protein: L2HGDH (Q9H9P8) (families affected from L-2-hydroxyglutaric aciduria) [Homo sapiens]
Natural substrates and products: (S)-2-hydroxyglutarate + acceptor -> 2-oxoglutarate + reduced acceptor (enzyme deficiency might be the cause of L-2-hydroxyglutaric aciduria) [Homo sapiens]; (S)-2-hydroxyglutarate + FAD -> 2-oxoglutarate + FADH2 (enzyme deficiency might be the cause of L-2-hydroxyglutaric aciduria) [Rattus norvegicus]
Substrates and products: (S)-2-hydroxyglutarate + acceptor -> 2-oxoglutarate + reduced acceptor [Homo sapiens]; (S)-2-hydroxyglutarate + FAD -> 2-oxoglutarate + FADH2 [Rattus norvegicus]; (S)-2-hydroxyglutarate + iodonitrotetrazolium -> 2-oxoglutarate + ? [Rattus norvegicus]; no activity with D-2-hydroxyglutarate, L-malate, and L-lactate [Rattus norvegicus]
Cofactors: FAD [Rattus norvegicus]; no activation with FMN [Rattus norvegicus]
Localisation: mitochondrion (bound to membrane) [Rattus norvegicus]
Source tissue: brain (low level) [Rattus norvegicus]; heart (low level) [Rattus norvegicus]; kidney [Rattus norvegicus]; liver [Rattus norvegicus]; traces of activity in muscle and spleen [Rattus norvegicus]
Variants: A320G, G607T, naturally occurring mutations found in L-2-hydroxyglutaric aciduria affected patients [Homo sapiens]
Stability: very labile in purification processes [Rattus norvegicus]
Purification: partially purified from liver, further purification not possible due to the instability of the enzyme [Rattus norvegicus]

Rzem, R.; Van Schaftingen, E.; Veiga-da-Cunha, M. The gene mutated in L-2-hydroxyglutaric aciduria encodes L-2-hydroxyglutarate dehydrogenase (2006), Biochimie, 88, 113-116.
Organisms: Homo sapiens
Natural substrates and products: mutations (K81E, E176D, DELTA-exon9) found in patients with L-2-hydroxyglutaric aciduria supress L-2-hydroxyglutarate dehydrogenase activity. L-2-hydroxyglutartic aciduria is due to a deficiency in L-2-hydroxyglutarate dehydrogenase
Substrates and products: (S)-2-hydroxyglutarate + acceptor -> 2-oxoglutarate + reduced acceptor
Cofactors: FAD (modestly stimulated by FAD, up to 50% at 0.05 mM, FAD is tightly bound)
Metals and ions: activity is not affected by 0.01 mM Co2+ or 0.01 mM Zn2+
Inhibitors (-): activity is not affected by 1 mM EDTA
KM: 0.8 mM for (S)-2-hydroxyglutarate
Localisation: mitochondrion
Variants: DELTA-exon9 (mutated protein is inactive and abnormally processed); E176D (mutated protein is inactive and abnormally processed); K81E (mutated protein is inactive and abnormally processed)
Cloning: transfection of HEK cells with cDNA encoding the product of the human gene leads to more than 15fold increase in L-2-hydroxyglutarate dehydrogenase activity

Penderis, J.; Calvin, J.; Abramson, C.; Jakobs, C.; Pettitt, L.; Binns, M.M.; Verhoeven, N.M.; ODriscoll, E.; Platt, S.R.; Mellersh, C.S. L-2-hydroxyglutaric aciduria: characterisation of the molecular defect in a spontaneous canine model (2007), J. Med. Genet., 44, 334-340.
Organisms: Canis lupus familiaris
Protein: canine, Staffordshire bull terriers
Application: medicine (L-2-hydroxyglutaric aciduria is a neurometabolic disorder that produces a variety of clinical neurological deficits, mutations within the gene L2HGDH encoding L-2-hydroxyglutaric acid dehydrogenase causes the disease, the canine model shares many of the clinical features of the disease in humans and represents a valuable resource as a spontaneous model of L-2-hydroxyglutaric aciduria)
Names used: 2-hydroxyglutarate dehydrogenase (L2HGDH); L-2-hydroxyglutaric acid dehydrogenase

Augoustides-Savvopoulou, P.; Salomons, G.S.; Dotis, J.; Roilides, E.; Leontsini, M.; Jakobs, C.; Panteliadis, C. Mutation analysis a prerequisite for prenatal diagnosis of L-2-hydroxyglutaric aciduria? (2007), Mol. Genet. Metab., 91, 399-401.
Organisms: Homo sapiens
Application: medicine (L-2-hydroxyglutaric aciduria is a rare autosomal recessive neurometabolic organic aciduria, case report, mutation analysis and measurement of L-2-hydroxyglutaric acid in the amniotic fluid is used for prenatal diagnosis of the disease)
Names used: 2-hydroxyglutarate dehydrogenase (L2HGDH); L-2-hydroxyglutaric acid dehydrogenase

Kranendijk, M.; Salomons, G.S.; Gibson, K.M.; Aktuglu-Zeybek, C.; Bekri, S.; Christensen, E.; Clarke, J.; Hahn, A.; Korman, S.H.; Mejaski-Bosnjak, V.; Superti-Furga, A.; Vianey-Saban, C.; van der Knaap, M.S.; Jakobs, C.; Struys, E.A. Development and implementation of a novel assay for L-2-hydroxyglutarate dehydrogenase (L-2-HGDH) in cell lysates: L-2-HGDH deficiency in 15 patients with L-2-hydroxyglutaric aciduria (2009), J. Inherit. Metab. Dis., 32, 713-719.
Organisms: Homo sapiens
Protein: L2HGDH (Q9H9P8)
Substrates and products: L-2-hydroxyglutarate + iodonitrotetrazolium chloride -> 2-oxoglutarate + reduced iodonitrotetrazolium chloride (activity assay)
KM: for L-2-hydroxyglutarate (107 microM/l, lymphoblast); for L-2-hydroxyglutarate (112 microM/l, fibroblast)
Function: metabolism (L-2-hydroxyglutarate dehydrogenase might be regarded as an enzyme of metabolic repair)
Localisation: membrane
Source tissue: fibroblast; lymphoblast; lymphocyte
pH optimum: 7 (activity assay)
Temperature optimum: 37 °C (activity assay)
Application: medicine (an enzyme assay for the determination of L-2-hydroxyglutarate dehydrogenase activity in cells derived from L-2-hydroxyglutaric aciduria patients is developed and implemented)
Names used: L-2-HGDH; L-2-hydroxyglutarate dehydrogenase

Steenweg, M.E.; Jakobs, C.; Errami, A.; van Dooren, S.J.; Adeva Bartolome, M.T.; Aerssens, P.; Augoustides-Savvapoulou, P.; Baric, I.; Baumann, M.; Bonafe, L.; Chabrol, B.; Clarke, J.T.; Clayton, P.; Coker, M.; Cooper, S.; Falik-Zaccai, T.; Gorman, M.; Hahn, A.; Hasanoglu, A.; King, M.D.; de Klerk, H. An overview of L-2-hydroxyglutarate dehydrogenase gene (L2HGDH) variants: a genotype-phenotype study (2010), Hum. Mutat., 31, 380-390.
Organisms: Homo sapiens
Natural substrates and products: (S)-2-hydroxyglutarate + acceptor -> 2-oxoglutarate + reduced acceptor
Variants: A140P (the mutation is associated with L-2-hydroxyglutaric aciduria); A184V (the mutation is associated with L-2-hydroxyglutaric aciduria); A406V (the mutation is associated with L-2-hydroxyglutaric aciduria); A62D (the mutation is associated with L-2-hydroxyglutaric aciduria); C179R (the mutation is associated with L-2-hydroxyglutaric aciduria); E176D (the mutation is associated with L-2-hydroxyglutaric aciduria); E176G (the mutation is associated with L-2-hydroxyglutaric aciduria); E268X (the mutation is associated with L-2-hydroxyglutaric aciduria); E336K (the mutation is associated with L-2-hydroxyglutaric aciduria); G116D (the mutation is associated with L-2-hydroxyglutaric aciduria); G128X (the mutation is associated with L-2-hydroxyglutaric aciduria); G156V (the mutation is associated with L-2-hydroxyglutaric aciduria); G211D (the mutation is associated with L-2-hydroxyglutaric aciduria); G211V (the mutation is associated with L-2-hydroxyglutaric aciduria); G260A (the mutation is associated with L-2-hydroxyglutaric aciduria); G260V (the mutation is associated with L-2-hydroxyglutaric aciduria); G55D (the mutation is associated with L-2-hydroxyglutaric aciduria); G57R (the mutation is associated with L-2-hydroxyglutaric aciduria); H434P (the mutation is associated with L-2-hydroxyglutaric aciduria); H98R (the mutation is associated with L-2-hydroxyglutaric aciduria); H98Y (the mutation is associated with L-2-hydroxyglutaric aciduria); K246N (the mutation is associated with L-2-hydroxyglutaric aciduria); K81E (the mutation is associated with L-2-hydroxyglutaric aciduria); P302L (the mutation is associated with L-2-hydroxyglutaric aciduria); P441E (the mutation is associated with L-2-hydroxyglutaric aciduria); Q197X (the mutation is associated with L-2-hydroxyglutaric aciduria); Q204X (the mutation is associated with L-2-hydroxyglutaric aciduria); R251X (the mutation is associated with L-2-hydroxyglutaric aciduria); R277X (the mutation is associated with L-2-hydroxyglutaric aciduria); R282Q (the mutation is associated with L-2-hydroxyglutaric aciduria); R282W (the mutation is associated with L-2-hydroxyglutaric aciduria); R335X (the mutation is associated with L-2-hydroxyglutaric aciduria); R70X (the mutation is associated with L-2-hydroxyglutaric aciduria); S263L (the mutation is associated with L-2-hydroxyglutaric aciduria); S263X (the mutation is associated with L-2-hydroxyglutaric aciduria); S440Y (the mutation is associated with L-2-hydroxyglutaric aciduria); V296E (the mutation is associated with L-2-hydroxyglutaric aciduria); Y153X (the mutation is associated with L-2-hydroxyglutaric aciduria); Y195C (the mutation is associated with L-2-hydroxyglutaric aciduria); Y301X (the mutation is associated with L-2-hydroxyglutaric aciduria); Y367C (the mutation is associated with L-2-hydroxyglutaric aciduria)
Names used: L-2-hydroxyglutarate dehydrogenase; L2HGDH

Araujo, W.L.; Ishizaki, K.; Nunes-Nesi, A.; Larson, T.R.; Tohge, T.; Krahnert, I.; Witt, S.; Obata, T.; Schauer, N.; Graham, I.A.; Leaver, C.J.; Fernie, A.R. Identification of the 2-hydroxyglutarate and isovaleryl-CoA dehydrogenases as alternative electron donors linking lysine catabolism to the electron transport chain of Arabidopsis mitochondria (2010), Plant Cell, 22, 1549-1563.
Organisms: Arabidopsis thaliana
Function: metabolism (2-hydroxyglutarate dehydrogenase is involved exclusively in lysine degradation. 2-hydroxyglutarate dehydrogenase act as electron donors to the ubiquinol pool via an electron-transfer flavoprotein/electron-transfer flavoprotein:ubiquinone oxidoreductase-mediated route)

Huedig, M.; Maier, A.; Scherrers, I.; Seidel, L.; Jansen, E.E.; Mettler-Altmann, T.; Engqvist, M.K.; Maurino, V.G. Plants possess a cyclic mitochondrial metabolic pathway similar to the mammalian metabolic repair mechanism involving malate dehydrogenase and l-2-hydroxyglutarate dehydrogenase (2015), Plant Cell Physiol., 56, 1820-1830.
Organisms: Arabidopsis thaliana
Substrates and products: (R)-2-hydroxyglutarate + 2,6-dichlorophenolindophenol -> 2-oxoglutarate + reduced 2,6-dichlorophenolindophenol (3.7% activity compared to (S)-2-hydroxyglutarate); (S)-2-hydroxyglutarate + 2,6-dichlorophenolindophenol -> 2-oxoglutarate + reduced 2,6-dichlorophenolindophenol; the enzyme is not active in the presence of NAD+, NADP+, cytochrome c or O2, as well as glycolate, D-lactate and L-lactate
Cofactors: FAD
KM: 0.24 mM for (S)-2-hydroxyglutarate (at pH 7.4 and 30°C)
kcat: 613 s-1 for (S)-2-hydroxyglutarate (at pH 7.4 and 30°C)
Localisation: mitochondrion
Subunits: x * 46000, SDS-PAGE
Molecular weight: 46000 Da (x * 46000, SDS-PAGE)
pH optimum: 7.4
Purification: Ni2+-NTA agarose column chromatography
Names used: L-2HG dehydrogenase; L-2HGDH

Jansen, G.A.; Wanders, R.J. L-2-hydroxyglutarate dehydrogenase identification of a novel enzyme activity in rat and human liver. Implications for L-2-hydroxyglutaric acidemia (1993), Biochim. Biophys. Acta, 1225, 53-56 .
Organisms: Homo sapiens, Rattus norvegicus
Substrates and products: L-2-hydroxyglutarate + NAD+ -> 2-oxoglutarate + NADH + H+ [Homo sapiens, Rattus norvegicus]; no activity with 3-acetylpyridine adenine dinucleotide or NADP+ [Homo sapiens, Rattus norvegicus]
Cofactors: FAD [Homo sapiens, Rattus norvegicus]
KM: 0.2 mM for NAD+ (at pH 8.7 and 37°C) [Homo sapiens]; 0.4 mM for NAD+ (at pH 8.7 and 37°C) [Rattus norvegicus]; 4 mM for L-2-hydroxyglutarate (at pH 8.7 and 37°C) [Homo sapiens]; 13.3 mM for L-2-hydroxyglutarate (at pH 8.7 and 37°C) [Rattus norvegicus]
Specific activity: 0.0046 µmol/min/mg (at pH 8.7 and 37°C) [Rattus norvegicus]; 0.021 µmol/min/mg (at pH 8.7 and 37°C) [Homo sapiens]
Source tissue: liver [Homo sapiens, Rattus norvegicus]; no activity in heart, brain and skeletal muscle, cultured human skin fibroblasts and transformed lymphocyte [Homo sapiens]
pH range: 7.3-9.3 (the enzyme is active over a wide pH range (7.3-9.3) with no clear optimum) [Homo sapiens, Rattus norvegicus]
Names used: L-2-hydroxyglutarate dehydrogenase [Homo sapiens, Rattus norvegicus]

Hariharan, V.A.; Denton, T.T.; Paraszcszak, S.; McEvoy, K.; Jeitner, T.M.; Krasnikov, B.F.; Cooper, A.J. The enzymology of 2-hydroxyglutarate, 2-hydroxyglutaramate and 2-hydroxysuccinamate and their relationship to oncometabolites (2017), Biology, 6, E24 .
Organisms: Homo sapiens
Natural substrates and products: L-2-hydroxyglutarate + FAD => 2-oxoglutarate + FADH2; L-2-hydroxyglutarate + NAD+ <=> 2-oxoglutarate + NADH + H+
Function: malfunction (L-2-hydroxyglutaric aciduria is a rare inborn error of metabolism in the enzyme is defective)
Names used: L-2-HG dehydrogenase

Wanders, R. L-2-hydroxyglutaric aciduria normal L-2-hydroxyglutarate dehydrogenase activity in liver from two new patients (1997), J. Inherit. Metab. Dis., 20, 725-726 .
Organisms: Homo sapiens
Natural substrates and products: (S)-2-hydroxyglutarate + NAD+ -> 2-oxoglutarate + NADH + H+
Cofactors: NAD+ (dependent on)
Source tissue: liver
Names used: L-2-hydroxyglutarate dehydrogenase